Candidate Homo sapiens genes, from OCR of the figure and alias matching: LOX, MAPK12, MAPK14, MAPK13, MAP2K7, MAP2K5, MAP2K4, MAPK1, MAP2K6, MAP2K3, MAPK8, MAPK11, MAPK9, MAPK3, MAPK10

Caption: The signature model of immunity signalling. Details are explained in the discussion. Binding of flg22 to the receptor will therefore result in a substantial increase of cytosolic calcium within a few minutes. The stimulation of the membrane-bound NADPH oxidase RboH through specific calcium-dependent protein kinases, leading to an apoplastic oxidative burst generating superoxide anions. Hydrogen peroxide is generated in the peroxisomes from superoxide. Calcium reaching the plastid will activate specific lipoxygenases there as the first committed step of the oxylipin pathway generating jasmonates. MYB14 transcription factor. Stilbenes.
Paper: An ancestral allele of grapevine transcription factor MYB14 promotes plant defence. Dong Duan, et al. J Exp Bot. 2016 Apr;67(6):1795-1804. PMC4783363, F7
Pathway figure: Signature model of immunity signalling
